An enzyme

## Reaction
  a lyso-ornithine lipid + an acyl-[acyl-carrier protein] = an ornithine lipid + a holo-[acyl-carrier protein]

## Reactions in KEGG
  Lyso-ornithine lipid + Acyl-[acyl-carrier protein] <=> Ornithine lipid + Acyl-carrier protein (R12086)

## Substrates
  lyso-ornithine lipid; acyl-[acyl-carrier protein]

## Products
  ornithine lipid; holo-[acyl-carrier protein]

The enzyme described above: lyso-ornithine lipid O-acyltransferase
EC 2.3.1.270
Class: Transferases > Acyltransferases > Transferring groups other than aminoacyl groups
Systematic name: Nalpha-[(3R)-hydroxy-acyl]-L-ornithine O-acyltransferase
Also called: olsA (gene name)

## Comment
  This bacterial enzyme catalyses the second step in the formation of ornithine lipids.

## Orthologs
  lyso-ornithine lipid O-acyltransferase (olsA, K22617)

## History
  EC 2.3.1.270 created 2018

## References
  Weissenmayer B et al. Identification of a gene required for the biosynthesis of ornithine-derived lipids. Mol Microbiol 45:721-33 (2002) PMID:12139618
  Aygun-Sunar S et al. Rhodobacter capsulatus OlsA is a bifunctional enzyme active in both ornithine lipid and phosphatidic acid biosynthesis. J Bacteriol 189:8564-74 (2007) PMID:17921310
  Lewenza S et al. The olsA gene mediates the synthesis of an ornithine lipid in Pseudomonas aeruginosa during growth under phosphate-limiting conditions, but is not involved in antimicrobial peptide susceptibility. FEMS Microbiol Lett 320:95-102 (2011) PMID:21535098
